Fentanyl Action Pathway (SMP0000415, PW000421)

Organism: Homo sapiens
Category: Drug Action

Summary:
Carfentanil (also known as Phentanyl or Fentora) is analgesic that can bind to mu-type opioid receptor to activate associated G-protein in the sensory neurons of central nervous system (CNS), which will reduce the level of intracellular cAMP by inhibiting adenylate cyclase. The binding of carfentanil will eventually lead to reduced pain because of decreased nerve conduction and release of neurotransmitter. Hyperpolarization of neuron is caused by inactivation of calcium channels and activation of potassium channels via facilitated by G-protein.

Proteins:
Sodium/potassium-transporting ATPase subunit alpha-3 (ATP1A3, P13637); Alpha-1A adrenergic receptor (ADRA1A, P35348); Glutamate [NMDA] receptor subunit 3A (GRIN3A, Q8TCU5); Sodium channel subunit beta-1 (SCN1B, Q07699); ATPase, (Na+)/K+ transporting, beta 4 polypeptide (B7ZKV8); Beta-endorphin (POMC, P01203); Sodium channel protein type 10 subunit alpha (SCN10A, Q9Y5Y9); Sodium/potassium-transporting ATPase subunit gamma (FXYD2, P54710); Sodium/potassium-transporting ATPase subunit beta-3 (ATP1B3, P54709); Sodium-dependent noradrenaline transporter (SLC6A2, P23975); Neuroendocrine convertase 2 (PCSK2, P16519); Neuronal acetylcholine receptor subunit alpha-4 (CHRNA4, P43681); Pro-opiomelanocortin (POMC, P01189); D(1A) dopamine receptor (DRD1, P21728); Neuronal acetylcholine receptor subunit beta-2 (CHRNB2, P17787); Sodium-dependent serotonin transporter (SLC6A4, P31645); Sodium/potassium-transporting ATPase subunit beta-1 (ATP1B1, P05026); Sodium/potassium-transporting ATPase subunit beta-2 (ATP1B2, P14415); Sodium/potassium-transporting ATPase subunit alpha-4 (ATP1A4, Q13733); Sodium/potassium-transporting ATPase subunit alpha-1 (ATP1A1, P05023); Voltage-dependent calcium channel subunit alpha-2/delta-2 (CACNA2D2, Q9NY47); Sodium-dependent dopamine transporter (SLC6A3, Q01959); Voltage-dependent P/Q-type calcium channel subunit alpha-1A (CACNA1A, O00555); Mu-type opioid receptor (OPRM1, P35372); Glutamate [NMDA] receptor subunit zeta-1 (GRIN1, Q05586); 5-hydroxytryptamine receptor 1A (HTR1A, P08908); Voltage-dependent L-type calcium channel subunit beta-1 (CACNB1, Q02641); Kv channel-interacting protein 2 (KCNIP2, Q9NS61); Glutamate [NMDA] receptor subunit epsilon-1 (GRIN2A, Q12879); Potassium voltage-gated channel subfamily D member 2 (KCND2, Q9NZV8); Sodium/potassium-transporting ATPase subunit alpha-2 (ATP1A2, P50993)

Metabolites:
Adenosine diphosphate; Adenosine triphosphate; Calcium; Dopamine; Fentanyl; Norepinephrine; Phosphate; Potassium; Serotonin; Sodium; Water

Steps:
1. Transport: Potassium [Cytoplasm] => Potassium [Extracellular Space]; transporter: Nicotinic Acetylcholine Receptor (CHRNB2, CHRNA4), Voltage Gated Potassium Channel (KCND2, KCNIP2)
2. Transport: Sodium [Extracellular Space] => Sodium [Cytoplasm]; transporter: Sodium channel (SCN10A, SCN1B), Nicotinic Acetylcholine Receptor (CHRNB2, CHRNA4)
3. Transport: Calcium [Extracellular Space] => Calcium [Cytoplasm]; transporter: L type Calcium channel (CACNA2D2, CACNB1, CACNA1A), Nicotinic Acetylcholine Receptor (CHRNB2, CHRNA4), Glutamate receptor ionotropic (GRIN3A, GRIN2A, GRIN1)
4. Transport: Norepinephrine => Norepinephrine [Extracellular Space]
5. Transport: Sodium [Extracellular Space] + Norepinephrine [Extracellular Space] => Norepinephrine + Sodium; transporter: Sodium-dependent noradrenaline transporter (SLC6A2)
6. Transport: Serotonin => Serotonin [Extracellular Space]
7. Transport: Sodium [Extracellular Space] + Serotonin [Extracellular Space] => Serotonin + Sodium; transporter: Sodium-dependent serotonin transporter (SLC6A4)
8. Transport: Sodium [Extracellular Space] + Dopamine [Extracellular Space] => Dopamine + Sodium; transporter: Sodium-dependent dopamine transporter (SLC6A3)
9. Transport: Dopamine => Dopamine [Extracellular Space]
10. Adenosine triphosphate [Neuron, Cytoplasm] + Water [Neuron, Cytoplasm] + 3 Sodium [Neuron, Cytoplasm] + 2 Potassium [Neuron, Extracellular Space] => Adenosine diphosphate [Neuron, Cytoplasm] + Phosphate [Neuron, Cytoplasm] + 3 Sodium [Neuron, Extracellular Space] + 2 Potassium [Neuron, Cytoplasm]; catalyst: Sodium/potassium ATPase (ATP1A3, ATP1A2, FXYD2, ATP1B3, ATP1A4, ATP1B2, ATP1B1, ATP1A1) in Cell Membrane; EC 3.6.3.9
11. Pro-opiomelanocortin (POMC) => Beta-endorphin (POMC); catalyst: Neuroendocrine convertase 2 (PCSK2); EC 3.4.21.94
12. Transport: Beta-endorphin (POMC) => Beta-endorphin (POMC) [Extracellular Space]

Regulation:
Activation (+): Norepinephrine activation of Alpha-1A adrenergic receptor; Alpha-1A adrenergic receptor (ADRA1A) [Cell Membrane]; Norepinephrine [Extracellular Space]
Activation (+): Dopamine activation of dopamine receptor; Dopamine [Extracellular Space]; D(1A) dopamine receptor (DRD1) [Cell Membrane]
Activation (+): Fentanyl; Fentanyl inhibition of Mu-type opioid receptor; Mu-type opioid receptor (OPRM1) [Cell Membrane]
Activation (+): Beta-Endorphin activation of Mu-Type Receptor; Beta-endorphin (POMC) [Extracellular Space]; Mu-type opioid receptor (OPRM1) [Cell Membrane]
Activation (+): Serotonin activate of 5-hydroxytryptamine receptor 1A; 5-hydroxytryptamine receptor 1A (HTR1A) [Cell Membrane]; Serotonin [Extracellular Space]

Linked pathways:
Fentanyl inhibition of Mu-type opioid receptor; Beta-Endorphin activation of Mu-Type Receptor; Serotonin activate of 5-hydroxytryptamine receptor 1A; Norepinephrine activation of Alpha-1A adrenergic receptor; Dopamine activation of dopamine receptor

References:
PMID 19807240, PMID 18443637, PMID 7905839, PMID 7957926, PMID 7891175, PMID 11176968, PMID 10049321, PMID 8898206, PMID 1385409, PMID 1309651, PMID 7916667, PMID 9880589, PMID 10766861, PMID 10762351, PMID 9839820, PMID 16641997, PMID 21248752, PMID 7851891